N,N',N''-triacetylchitotriono-1,5-lactone + H2O = N,N',N''-triacetylchitotrionate + H(+)
Rhea reaction RHEA:59560

Left side:
- N,N',N''-triacetylchitotriono-1,5-lactone: CHEBI:143144; formula C24H39N3O16, charge 0; SMILES CC(=O)N[C@H]1[C@H](O[C@H]2[C@H](O)[C@@H](NC(C)=O)C(=O)O[C@@H]2CO)O[C@H](CO)[C@@H](O[C@@H]2O[C@H](CO)[C@@H](O)[C@H](O)[C@H]2NC(C)=O)[C@@H]1O
- H2O [water]: CHEBI:15377; formula H2O, charge 0; SMILES O
Right side:
- N,N',N''-triacetylchitotrionate: CHEBI:143150; formula C24H40N3O17, charge -1; SMILES CC(=O)N[C@H]1[C@H](O[C@@H]([C@H](O)[C@@H](NC(C)=O)C(=O)[O-])[C@H](O)CO)O[C@H](CO)[C@@H](O[C@@H]2O[C@H](CO)[C@@H](O)[C@H](O)[C@H]2NC(C)=O)[C@@H]1O
- H(+) [hydron]: CHEBI:15378; formula H, charge 1; SMILES [H+]
Reaction SMILES (left to right): CC(=O)N[C@H]1[C@H](O[C@H]2[C@H](O)[C@@H](NC(C)=O)C(=O)O[C@@H]2CO)O[C@H](CO)[C@@H](O[C@@H]2O[C@H](CO)[C@@H](O)[C@H](O)[C@H]2NC(C)=O)[C@@H]1O.[H]O[H]>>CC(=O)N[C@H]1[C@H](O[C@@H]([C@H](O)[C@@H](NC(C)=O)C(=O)[O-])[C@H](O)CO)O[C@H](CO)[C@@H](O[C@@H]2O[C@H](CO)[C@@H](O)[C@H](O)[C@H]2NC(C)=O)[C@@H]1O.[H+]
Status: approved, chemically balanced.
Comment: This reaction can occur spontaneously

Literature: PMID:17900572
